Pathway figure: Cross-talk interaction between the sphingolipid and sphingofungin biosynthetic pathways in Aspergillus fumigatus
Paper: The spatial organization of sphingofungin biosynthesis in Aspergillus fumigatus and its cross-interaction with sphingolipid metabolism. Katarina Jojić, et al. mBio. 2024 Mar;15(3). PMC10936153, F1

Caption: Cross-talk interaction between the sphingolipid and sphingofungin biosynthetic pathways in Aspergillus fumigatus. (A) Schematic representation of the sphingofungin pathway and localization of the involved biosynthetic enzymes—cytosolic (blue), vesicular compartments (orange), and both locations (green). (B) Schematic representation of the biosynthesis of ceramide, the relevant precursor of sphingolipids. SphB, polyketide synthase; SphA, aminotransferase; SphF, 3-ketoreductase; SphH, cytochrome P450 monooxygenase; SphC, monooxygenase; SphE, acyl transferase; CoL, acyl-CoA ligase; SPT, serine palmitoyl transferase; KR, 3-ketoreductase; CerS, ceramide synthase
